A drug group

[Class]
  Cardiovascular agent
  DG01466  Adrenergic receptor antagonist
  DG01465  alpha-Adrenergic receptor antagonist

The drug group described above: Tolazoline
KEGG drug group DG00281

[Members]
  D08614  Tolazoline (INN)
  D00997  Tolazoline hydrochloride (JAN/USP)

[Comment]
  ATC code: C04AB02 M02AX02
